LINC02291 (Homo sapiens): relations recorded in Comparative Toxicogenomics Database

LINC02291 is affected by bisphenol A [PMID 31601247]; fulvestrant [PMID 31601247].